# cyclo(L-leucyl-L-phenylalanyl):oxygen oxidoreductase
KEGG reaction R10329

Equation:
Cyclo(L-leucyl-L-phenylalanyl) + 2 Oxygen <=> Albonoursin + 2 Hydrogen peroxide

Compounds:
  Oxygen (C00007, O2)
  Hydrogen peroxide (C00027, H2O2)
  Cyclo(L-leucyl-L-phenylalanyl) (C20519, C15H20N2O2)
  Albonoursin (C20520, C15H16N2O2)

Substrate-product pairs:
  Oxygen / Hydrogen peroxide (RC02755)
  Cyclo(L-leucyl-L-phenylalanyl) / Albonoursin (RC03128)

Enzymes:
  albonoursin synthase (EC 1.3.3.13)

Comment:
  two-step reaction (see R10327+R10328)

Cross-references:
  RHEA: 35534
